Organism: Homo sapiens

Regulation collected from pathway and interaction resources:
CD3D (T-cell surface glycoprotein CD3 delta chain) acts on [this gene product] [HINT, HPRD, NetPath, TCRcuration, Wang; PMID 15534202, 20890284, 31461748, 35271814, 35985289, 37100770, 38657677, 9485181, 9582308, 2138083, 15084594, 23109003]
CD3G (T-cell surface glycoprotein CD3 gamma chain) acts on [this gene product] [HINT, HPRD, NetPath, SPIKE, TCRcuration, Wang; PMID 20890284, 2138083, 31461748, 35271814, 35985289, 37100770, 38657677, 15084594, 23109003]
FYN (Tyrosine-protein kinase Fyn) acts on [this gene product] [HPRD, KEGG, PhosphoSite, Wang, iPTMnet, phosphoELM; PMID 15570572, 15659558, 16094384, 17617578, 18555270, 20005895, 32317279]
LCK (Tyrosine-protein kinase Lck) activates [this gene product] [Cui2007, HPRD, HPRD-phos, PhosphoPoint, PhosphoSite, SIGNOR, Wang, iPTMnet, phosphoELM; PMID 11855827, 12522270, 15144186, 15592455, 15659558, 16094384, 2470098]
ZAP70 (Tyrosine-protein kinase ZAP-70) acts on [this gene product] [BioGRID, Cui2007, ELM, HINT, HPRD, Lit-BM-17, NetPath, PhosphoPoint, SPIKE, Wang; PMID 7761456, 17617578, 9698567, 11855827, 8366117, 8906806]
SYK (Tyrosine-protein kinase SYK) acts on [this gene product] [ELM, HINT, HPRD, IntAct, Lit-BM-17, PhosphoPoint; PMID 17617578, 7761456, 9698567]
STOML2 (Stomatin-like protein 2, mitochondrial) activates [this gene product] [SIGNOR; PMID 18641330]
Signalling regulators without a cited paper, each inhibits [this gene product]: CBL, CTLA4 [Cui2007, Wang]; GNAI1, GNAI2, GNAI3, GNAO1, GNAZ, RGS1 [Wang]
Signalling regulators without a cited paper, each activates [this gene product]: CD28 [Cui2007, Wang]; CD80, CD86, CSK, GNB1, GNG2, IL12B, IL12RB1, IL23A, IL23R, JAK2, PAG1, PTPN6, TYK2 [Wang]
FOXP3 (Forkhead box protein P3) regulates transcription of [this gene product] [HTRIdb; PMID 20554955]
Phosphorylation at Tyr188 by LCK [HPRD, KEA, PhosphoSite, SIGNOR, phosphoELM; PMID 11855827, 15592455, 15659558, 16094384]; FYN [HPRD, PhosphoSite, phosphoELM]
Phosphorylation at Tyr199 by LCK [HPRD, KEA, PhosphoSite, SIGNOR, phosphoELM; PMID 11855827, 12522270, 15144186, 15592455, 15659558, 16094384]; FYN [HPRD, PhosphoSite, phosphoELM]
Binding partners, no direction known: CD247 [HINT, Lit-BM-17, Wang; PMID 31461748, 35271814, 35985289, 37100770, 38657677, 14523017, 25241761]; EPS8L1 [DOMINO, ELM, HINT, IntAct, LMPID, Lit-BM-17; PMID 17617578, 18644376]; NCK2 [ELM, HINT, HPRD, HuRI, IntAct, LMPID, Lit-BM-17, SPIKE; PMID 17617578, 18644376, 12110186, 32296183, 16713569]; NCL [HPRD, NetPath, SPIKE, Wang; PMID 11115514]; TRAT1 [HPRD, NetPath, SPIKE, Wang; PMID 9687533]; UNC119 [HPRD, NetPath, SPIKE, Wang; PMID 14757743]

Intercellular roles and location: cell surface, extracellular, intracellular, plasma membrane, plasma membrane transmembrane, receptor, transmembrane, transmembrane predicted
NetPath pathways: Prolactin; T Cell Receptor (TCR)
SignaLink pathways: T-cell receptor

Target: CD3E
Identifier: P07766
Protein name: T-cell surface glycoprotein CD3 epsilon chain